# conserved hypothetical protein (PA4852); also called yhdG

Organism: Pseudomonas aeruginosa PAO1
Location: Cytoplasmic
General function: tRNA processing, oxidation-reduction process
Specific function: tRNA dihydrouridine synthase activity, flavin adenine dinucleotide binding, oxidoreductase activity, catalytic activity